apigenin glycosides biosynthesis

Organisms with evidence: Catharanthus roseus, Cicer arietinum, Citrus maxima, Petroselinum crispum
Source: MetaCyc

Reaction steps:
1. apigenin + UDP-α-D-glucose => apigenin 7-O-β-D-glucoside + UDP + H+ (EC 2.4.1.81; RXN-5021)
   enzyme: flavone 7-O-synthase-β-glucosyltransferase, gene not recorded (protein flavone 7-O-β-glucosyltransferase)
2. apigenin 7-O-β-D-glucoside + malonyl-CoA => apigenin 7-O-(6-malonyl-β-D-glucoside) + coenzyme A (EC 2.3.1.115; RXN-9700)
   enzyme: isoflavone-7-O-β-glucoside 6''-O-malonyltransferase, gene not recorded
3. UDP-β-L-rhamnose + apigenin 7-O-β-D-glucoside => apigenin 7-O-neohesperidoside + UDP + H+ (EC 2.4.1.236; RXN-9699)
   enzyme: flavanone 7-O-glucoside 2''-O-β-L-rhamnosyltransferase, gene not recorded
   follows step 1
4. apigenin 7-O-β-D-glucoside + UDP-D-apiose => H+ + apigenin 7-O-[β-D-apiosyl-(1→2)-β-D-glucoside] + UDP (EC 2.4.2.25; FLAVONE-APIOSYLTRANSFERASE-RXN)
   enzyme: flavone apiosyltransferase, gene not recorded
   follows step 1
5. UDP-α-D-glucose + apigenin 7-O-β-D-glucoside => apigenin-7-O-gentiobioside + UDP + H+ (EC 2.4.1.-; RXN-13800)
   enzyme: apigenin-7-O-glucoside 1,6-glucosyltransferase [Catharanthus roseus], encoded by UGT3 (C5NN14); activated by (-)-methyl jasmonate
   follows step 1

Genes (1): UGT3

Identifier: PWY-6010
Pathway class: Flavone Biosynthesis
Linked pathways: apigenin -> luteolin biosynthesis
Expected taxonomic range: Viridiplantae
Expected taxonomic range: Viridiplantae
References: PMID 1939145, 11130659, 12224601, 18645020, 16137727, 19561332, 12055336, 5058406, 10973093

Summary:
Flavonoids represent a highly diverse class of plant secondary metabolites. The basic chemical structure of flavonoids is a C15 skeleton which consists of two aromatic rings linked by a C3 chain. About 9000 compounds have been identified so far [PMID 16137727]. They are involved in a wide range of biological processes in higher plants such as UV protection, flower coloration, and antimicrobial activity [PMID 11130659]. They also have demonstrated antioxidant and anticancer properties [PMID 12224601] [PMID 18645020].

Flavones

Flavones are a class of flavonoids synthesized directly from flavanones. Flavone formation in various tissues of a wide range of higher and lower plant species is catalyzed by a flavone synthase which belongs to the plant cytochrome P450 superfamily [PMID 18645020]. The flavones can be classified into several subgroups based on (i) hydroxylation, (ii) O-methylation, (iii) C-methylation, (iv) isoprenylation, or (v) methylenedioxy substitutions.

Most of the flavonoids, including flavones such as apigenin occur as glycosides. Glycosylation increases the chemical stability, bioavailability and bioactivity [PMID 10973093] of flavonoids and potentially improves their intrinsic pharmacological properties for human health [PMID 12055336]. The formation of apigenin-7-O-gentiobioside is catalyzed by a flavonoid 1,6-glucosyltransferase characterized from Catharanthus roseus which adds β-D-glucose to the β-D-glucose attached to the A-ring 7-O-position of apigenin 7-O-β-D-glucoside yielding the corresponding gentiobioside, hence contributing yet another structural variety of apigenin glycosides as displayed in the pathway [PMID 19561332].
